# innexin
KEGG ortholog K22037
Symbol: inx, zpg, ogre, shakB

Functional classification
KEGG Orthology (KO) > Brite Hierarchies > Protein families: signaling and cellular processes > Transporters
Transporters > Other transporters > Pores ion channels

Genes in model organisms
Drosophila melanogaster (fruit fly): zpg, Inx3, Inx6, Inx7, ogre, shakB, Inx2, Inx5
Caenorhabditis elegans (nematode): inx-1, inx-18, inx-6, inx-14, inx-2, eat-5, inx-3, che-7, inx-7, unc-7, inx-5, inx-17, inx-16, inx-15, unc-9, inx-19, inx-10, inx-20, inx-11, inx-21, inx-22, inx-13, inx-12, inx-8, inx-9

Cross-references
GO: 0055077
TC: 1.A.25.1

References
Watanabe T and Kankel DR. Molecular cloning and analysis of l(1)ogre, a locus of Drosophila melanogaster with prominent effects on the postembryonic development of the central nervous system. Genetics 126:1033-44 (1990) PMID:1963867
Crompton D et al. Essential and neural transcripts from the Drosophila shaking-B locus are differentially expressed in the embryonic mesoderm and pupal nervous system. Dev Biol 170:142-58 (1995) PMID:7601305
